Vascular Endothelial Growth Factors
Homo sapiens, Comparative Toxicogenomics Database, MeSH D042442

Effects on cell and tissue processes:
- Flavanones inhibits the reaction [Vascular Endothelial Growth Factors results in increased positive regulation of angiogenesis], in Human Umbilical Vein Endothelial Cells (PMID 25446852)
- Vascular Endothelial Growth Factors results in increased positive regulation of angiogenesis, in Human Umbilical Vein Endothelial Cells (PMID 25446852)
